Pathway figure: Lipopolysaccharides Impair Insulin Gene Expression in Isolated Islets of Langerhans via Toll-Like Receptor-4 and NFKB Signalling
Paper: Lipopolysaccharides Impair Insulin Gene Expression in Isolated Islets of Langerhans via Toll-Like Receptor-4 and NF-κB Signalling. Julie Amyot, et al. PLoS One. 2012;7(4):e36200. PMC3338606, F6
Possible Homo sapiens genes, matched automatically to the figure's text: TLR4, MAFA, MYD88

Caption: Exposure to LPS activates the NF-κB pathway in isolated islets and inhibits the expression of insulin, PDX-1 and MafA. The decrease in insulin expression might indirectly results from LPS inhibition of PDX-1 and MafA. NF-κB could also inhibit insulin gene expression by interacting with other proteins such as C/EBPβ and/or CREB, as observed in other cell types.
